Hydroperoxy eicosatetraenoic acid biosynthesis in Oryctolagus cuniculus (Rabbit)

Class: Lipid metabolism

Member: Polyunsaturated fatty acid lipoxygenase ALOX15, gene ALOX15, UniProt P12530, EC 1.13.11.31, 1.13.11.33, 1.13.11.-, 1.13.11.12
  (5Z,8Z,11Z,14Z)-eicosatetraenoate + O2 => (12S)-hydroperoxy-(5Z,8Z,10E,14Z)-eicosatetraenoate [RHEA:10428] PMID:9600854
  (5Z,8Z,11Z,14Z)-eicosatetraenoate + O2 => (15S)-hydroperoxy-(5Z,8Z,11Z,13E)-eicosatetraenoate [RHEA:16869] PMID:15123652, PMID:17493578, PMID:9414270, PMID:9600854
  (9Z,12Z)-octadecadienoate + O2 => (13S)-hydroperoxy-(9Z,11E)-octadecadienoate [RHEA:22780]
  (5Z,8Z,11Z,14Z)-eicosatetraenoate + 2 O2 => (14R,15S)-dihydroperoxy-(5Z,8Z,10E,12E)-eicosatetraenoate [RHEA:50928]
  (5Z,8Z,11Z,14Z)-eicosatetraenoate + 2 O2 => (8S,15S)-dihydroperoxy-(5Z,9E,11Z,13E)-eicosatetraenoate [RHEA:50924]
  (14S,15R)-epoxy-(5Z,8Z,11Z)-eicosatrienoate + O2 => (8S)-hydroperoxy-(14S,15R)-epoxy-(5Z,9E,11Z)-eicosatrienoate [RHEA:50288]
  (14S,15R)-epoxy-(5Z,8Z,11Z)-eicosatrienoate + O2 => (12S)-hydroperoxy-(14S,15R)-epoxy-(5Z,8Z,10E)-eicosatrienoate [RHEA:50284]
  (14R,15S)-epoxy-(5Z,8Z,11Z)-eicosatrienoate + O2 => (5S)-hydroperoxy-(14R,15S)-epoxy-(6E,8Z,11Z)-eicosatrienoate [RHEA:50280]
  (14R,15S)-epoxy-(5Z,8Z,11Z)-eicosatrienoate + O2 => (12S)-hydroperoxy-(14R,15S)-epoxy-(5Z,8Z,10E)-eicosatrienoate [RHEA:50276]
  (15R)-hydroperoxy-(5Z,8Z,11Z,13E)-eicosatetraenoate => 15-oxo-(5Z,8Z,11Z,13E)-eicosatetraenoate + H2O [RHEA:50152]
  (15S)-hydroperoxy-(5Z,8Z,11Z,13E)-eicosatetraenoate => (14S,15S)-epoxy-(5Z,8Z,10E,12E)-eicosatetraenoate + H2O [RHEA:50140]
  (12S)-hydroperoxy-(5Z,8Z,10E,14Z)-eicosatetraenoate => (8S)-hydroxy-(11S,12S)-epoxy-(5Z,9E,14Z)-eicosatrienoate [RHEA:50216]
  (4Z,7Z,10Z,13Z,16Z)-docosapentaenoate + O2 => 14-hydroperoxy-(4Z,7Z,10Z,12E,16Z)-docosapentaenoate [RHEA:50824]
  (7Z,10Z,13Z,16Z,19Z)-docosapentaenoate + O2 => 14-hydroperoxy-(7Z,10Z,12E,16Z,19Z)-docosapentaenoate [RHEA:50836]
  (4Z,7Z,10Z,13Z,16Z,19Z)-docosahexaenoate + O2 => (14S)-hydroperoxy-(4Z,7Z,10Z,12E,16Z,19Z)-docosahexaenoate [RHEA:41332]
  (4Z,7Z,10Z,13Z,16Z,19Z)-docosahexaenoate + O2 => (17S)-hydroperoxy-(4Z,7Z,10Z,13Z,15E,19Z)-docosahexaenoate [RHEA:50840]
  (7S)-hydroperoxy-(4Z,8E,10Z,13Z,16Z,19Z)-docosahexaenoate + O2 => (7S,14S)-dihydroperoxy-(4Z,8E,10Z,12E,16Z,19Z)-docosahexaenoate [RHEA:64724]
  (7S)-hydroperoxy-(4Z,8E,10Z,13Z,16Z,19Z)-docosahexaenoate + O2 => (7S,17S)-dihydroperoxy-(4Z,8E,10Z,13Z,15E,19Z)-docosahexaenoate [RHEA:64728]
  (4Z,7Z,10Z,13Z,16Z,19Z)-docosahexaenoate + O2 => (11S)-hydroperoxy-(4Z,7Z,9E,13Z,16Z,19Z)-docosahexaenoate [RHEA:64732]
  N-(5Z,8Z,11Z,14Z)-eicosatetraenoyl-taurine + O2 => N-(15S)-hydroperoxy-(5Z,8Z,11Z,13E)-eicosatetraenoyl-taurine [RHEA:50156] PMID:18311922
  N-(5Z,8Z,11Z,14Z)-eicosatetraenoyl-gamma-aminobutanoate + O2 => N-(15S)-hydroperoxy-(5Z,8Z,11Z,13E)-eicosatetraenoyl-gamma-aminobutanoate [RHEA:50180] PMID:17493578
  N-(5Z,8Z,11Z,14Z)-eicosatetraenoyl-glycine + O2 => N-(15S)-hydroperoxy-(5Z,8Z,11Z,13E)-eicosatetraenoyl-glycine [RHEA:50188] PMID:17493578
  N-(5Z,8Z,11Z,14Z)-eicosatetraenoyl-L-alanine + O2 => N-(15S)-hydroperoxy-(5Z,8Z,11Z,13E)-eicosatetraenoyl-alanine [RHEA:50184] PMID:17493578
  N-(5Z,8Z,11Z,14Z)-eicosatetraenoyl-taurine + O2 => N-(12S)-hydroperoxy-(5Z,8Z,10E,14Z)-eicosatetraenoyl-taurine [RHEA:50160]
  N-(5Z,8Z,11Z,14Z)-eicosatetraenoyl-gamma-aminobutanoate + O2 => N-(12S)-hydroperoxy-(5Z,8Z,10E,14Z)-eicosatetraenoyl-gamma-aminobutanoate [RHEA:50176]
  N-(5Z,8Z,11Z,14Z)-eicosatetraenoyl-glycine + O2 => N-(12S)-hydroperoxy-(5Z,8Z,10E,14Z)-eicosatetraenoyl-glycine [RHEA:50168]
  N-(5Z,8Z,11Z,14Z)-eicosatetraenoyl-L-alanine + O2 => N-(12S)-hydroperoxy-(5Z,8Z,10E,14Z)-eicosatetraenoyl-alanine [RHEA:50172]
  Cofactors: Fe cation
  Location: Cytoplasm, cytosol. Cell membrane; Peripheral membrane protein. Lipid droplet
  Function: Non-heme iron-containing dioxygenase that catalyzes the stereo-specific peroxidation of free and esterified polyunsaturated fatty acids generating a spectrum of bioactive lipid mediators (PubMed:15123652, PubMed:17493578, PubMed:18311922, PubMed:9414270, PubMed:9600854). It inserts peroxyl groups at C12 or C15 of arachidonate ((5Z,8Z,11Z,14Z)-eicosatetraenoate) producing both 12-hydroperoxyeicosatetraenoate/12-HPETE and 15-hydroperoxyeicosatetraenoate/15-HPETE (PubMed:15123652, PubMed:17493578, PubMed:9414270, PubMed:9600854). It may then act on 12-HPETE to produce hepoxilins, which may show pro-inflammatory properties (PubMed:15123652). Can also peroxidize linoleate ((9Z,12Z)-octadecadienoate) to 13-hydroperoxyoctadecadienoate. May participate in the sequential oxidations of DHA ((4Z,7Z,10Z,13Z,16Z,19Z)-docosahexaenoate) to generate specialized pro-resolving mediators (SPMs)like resolvin D5 ((7S,17S)-diHPDHA) and (7S,14S)-diHPDHA, that actively down-regulate the immune response and have anti-aggregation properties with platelets. Can convert epoxy fatty acids to hydroperoxy-epoxides derivatives followed by an intramolecular nucleophilic substitution leading to the formation of monocyclic endoperoxides (By similarity). Plays an important role during the maintenance of self-tolerance by peroxidizing membrane-bound phosphatidylethanolamine which can then signal the sorting process for clearance of apoptotic cells during inflammation and prevent an autoimmune response. In addition to its role in the immune and inflammatory responses, this enzyme may play a role in epithelial wound healing in the cornea through production of lipoxin A4 (LXA(4)) and docosahexaenoic acid-derived neuroprotectin D1 (NPD1; 10R,17S-HDHA), both lipid autacoids exhibit anti-inflammatory and neuroprotective properties. Furthermore, it may regulate actin polymerization which is crucial for several biological processes such as the phagocytosis of apoptotic cells. It is also implicated in the generation of endogenous ligands for peroxisome proliferator activated receptor (PPAR-gamma), hence modulating macrophage development and function. It may also exert a negative effect on skeletal development by regulating bone mass through this pathway. As well as participates in ER stress and downstream inflammation in adipocytes, pancreatic islets, and liver (By similarity). Finally, it is also involved in the cellular response to IL13/interleukin-13 (By similarity).
  Evidence for the pathway: experimental (PMID:9600854)
